5-(methoxycarbonylmethoxy)uridine biosynthesis

Source: MetaCyc pathway diagram

Identifier: PWY0-1554

Processes:
1. prephenate + SAM => keto-phenylpyruvate + H2O + S-adenosyl-S-carboxymethyl-L-homocystein
   catalysed by: CmoA
2. S-adenosyl-S-carboxymethyl-L-homocystein + a 5-hydroxyuridine34 in tRNA => H+ + a 5-(carboxymethoxy)uridine34 in tRNA + SAH
   catalysed by: CmoB
